Cell-type-specific interaction between RABV and autophagy and therapeutic implications
Autophagy in emerging and highly concerned severe zoonotic infectious diseases. Yubo Qi, et al. Front Immunol. 2026 Jan 27;17(NA). PMC12886447, F7

Cell-type-specific interaction between RABV and autophagy and therapeutic implications. This diagram demonstrates that Rabies virus (RABV) interacts with autophagy in a cell - type - specific manner across various cells, including SK, BV2, NA, SGC - 7901, and HGC cells. RABV is capable of inducing either complete or incomplete autophagy through multiple pathways associated with proteins such as P, G, and M, as well as via mechanisms involving molecules like AMPK, MTOR, and PERK. Autophagy exerts an influence on the replication and pathogenicity of RABV, and substances like PGG may inhibit RABV by modulating autophagic processes, thus possessing potential as anti - RABV agents

Text mining of the figure suggests these Homo sapiens genes: MTOR, CASP2, EIF2A, SQSTM1
